Reaction: H2O + L-6-Thiodihydroorotate <-> N-Carbamoyl-L-aspartate (SABIO-RK)

Escherichia coli: dihydroorotase (EC 3.5.2.3), pyrC (P05020). Source: Mechanism of the dihydroorotase reaction (PMID 15610022).
  H2O + L-6-Thiodihydroorotate => N-Carbamoyl-L-aspartate; rate law Michaelis-Menten; pH 8; concentration(L-6-Thiodihydroorotate) 2.5e-05 to 0.00175 M, Km(L-6-Thiodihydroorotate) 3e-05 ± 1e-06 M, kcat/Km(L-6-Thiodihydroorotate) 1.5e+05 ± 3e+04 M^-1 s^-1, kcat 4.4 ± 0.2 s^-1
  H2O + L-6-Thiodihydroorotate => N-Carbamoyl-L-aspartate; rate law Michaelis-Menten; pH 8; Km(L-6-Thiodihydroorotate) 9e-06 ± 1e-06 M, kcat 0.42 ± 0.01 s^-1, kcat/Km(L-6-Thiodihydroorotate) 4.8e+04 ± 9000 M^-1 s^-1, concentration(L-6-Thiodihydroorotate) 2.5e-05 to 0.00175 M